Ortholog: small Cajal body-specific RNA 20
KEGG ortholog K28311
Symbol: SCARNA20, ACA66

[Genes in model organisms]
* Homo sapiens (human): 124900315, 124900369, SCARNA20
